Arginine synthetase pathway and carbamoyl phosphate metabolism in T
The arginine synthetase pathway is responsible for carbamoyl phosphate synthesis in Thermococcus kodakarensis. Yuta Michimori, et al. Front Microbiol. 2026 May 29;17(NA). PMC13260591, F5

The arginine synthetase pathway and carbamoyl phosphate metabolism in T. kodakarensis. T. kodakarensis degrades arginine via the energy conserving reaction catalyzed by arginine synthetase and ornithine transcarbamoylase to obtain ornithine and carbamoyl phosphate. Ornithine is a precursor for proline biosynthesis. Carbamoyl phosphate is utilized not only for ATP generation via carbamate kinase activity, but also for pyrimidine nucleotide biosynthesis and maturation of the catalytic center of the [NiFe] hydrogenase, Mbh. T. kodakarensis does not harbor a carbamoyl phosphate synthetase (indicated by a gray arrow), however, heterologously expressed carbamoyl phosphate synthetase from Pyrococcus chitonophagus can complement the role of carbamoyl phosphate production in arcE or arcB disruption mutants. MbhL, large subunit of Mbh; TDR represents the three amino acid residues (Thr-Asp-Arg) at the C-terminus of mature MbhL
